Left side:
- 32-oxo-24,25-dihydrolanosterol [3β-hydroxylanost-8-en-32-al]: CHEBI:87060; formula C30H50O2, charge 0; SMILES CC(C)CCC[C@@H](C)[C@H]1CC[C@@]2(C=O)C3=C(CC[C@]12C)[C@@]1(C)CC[C@H](O)C(C)(C)[C@@H]1CC3
- reduced [NADPH--hemoprotein reductase]: GENERIC:11964; reactive part FMNH2 (CHEBI:57618)
- O2 [dioxygen]: CHEBI:15379; formula O2, charge 0; SMILES O=O
Right side:
- 4,4-dimethyl-8,14-cholestadien-3beta-ol [4,4-dimethyl-8,14-cholestadien-3β-ol]: CHEBI:78904; formula C29H48O, charge 0; SMILES CC(C)CCC[C@@H](C)[C@H]1CC=C2C3=C(CC[C@@]21C)[C@@]1(C)CC[C@H](O)C(C)(C)[C@@H]1CC3
- formate: CHEBI:15740; formula CHO2, charge -1; SMILES O=C[O-]
- oxidized [NADPH--hemoprotein reductase]: GENERIC:11965; reactive part FMN (CHEBI:58210)
- H2O [water]: CHEBI:15377; formula H2O, charge 0; SMILES O
- 2 x H(+) [hydron]: CHEBI:15378; formula H, charge 1; SMILES [H+]
Reaction SMILES (left to right): [H][C@@]12CCC3=C(CC[C@@]4(C)[C@@]3(C=O)CC[C@]4([H])[C@H](C)CCCC(C)C)[C@@]1(C)CC[C@H](O)C2(C)C.CC1=C(C)C=C2C(=C1)NC1=C(NC(=O)NC1=O)N2C[C@H](O)[C@H](O)[C@H](O)COP(=O)([O-])[O-].O=O>>[H][C@@]12CC/C3=C(/CC[C@@]4(C)C3=CC[C@]4([H])[C@H](C)CCCC(C)C)[C@@]1(C)CC[C@H](O)C2(C)C.[H]C(=O)[O-].CC1=C(C)C=C2C(=C1)/N=C1/C(=O)[N-]C(=O)N=C1N2C[C@H](O)[C@H](O)[C@H](O)COP(=O)([O-])[O-].[H]O[H].[H+].[H+]
Status: approved, chemically balanced.

Enzymes curated in Swiss-Prot (8 proteins, 8 organisms):
- Rattus norvegicus (Rat): Cyp51a1, Lanosterol 14-alpha demethylase (Q64654; physiological direction left-to-right; experimental; PMID:3782148)
- Bos taurus (Bovine): CYP51A1, Lanosterol 14-alpha demethylase (Q4PJW3; physiological direction left-to-right; by similarity)
- Danio rerio (Zebrafish) (Brachydanio rerio): cyp51, Lanosterol 14-alpha demethylase (Q1JPY5; physiological direction left-to-right; by similarity)
- Homo sapiens (Human): CYP51A1, Lanosterol 14-alpha demethylase (Q16850; physiological direction left-to-right; by similarity)
- Macaca fascicularis (Crab-eating macaque) (Cynomolgus monkey): CYP51A1, Lanosterol 14-alpha demethylase (Q4R8S6; physiological direction left-to-right; by similarity)
- Mus musculus (Mouse): Cyp51a1, Lanosterol 14-alpha demethylase (Q8K0C4; physiological direction left-to-right; by similarity)
- Pongo abelii (Sumatran orangutan) (Pongo pygmaeus abelii): CYP51A1, Lanosterol 14-alpha demethylase (Q5RE72; physiological direction left-to-right; by similarity)
- Sus scrofa (Pig): CYP51A1, Lanosterol 14-alpha demethylase (O46420; physiological direction left-to-right; by similarity)

Literature: PMID:3782148, PMID:2509459

These participants make up RHEA:75083: 32-oxo-24,25-dihydrolanosterol + reduced [NADPH--hemoprotein reductase] + O2 = 4,4-dimethyl-8,14-cholestadien-3beta-ol + formate + oxidized [NADPH--hemoprotein reductase] + H2O + 2 H(+)
Cross-references: MetaCyc RXN66-13
Comment: RHEA:75083 part of RHEA:45960
Specific form of: a 14alpha-formyl steroid + reduced [NADPH--hemoprotein reductase] + O2 = a Delta(14) steroid + formate + oxidized [NADPH--hemoprotein reductase] + H2O + 2 H(+) (RHEA:68068)
